The PKC pathway controls cell integrity
Signalling in the Yeasts: An Informational Cascade  with Links to the Filamentous Fungi. Flora Banuett. Microbiol Mol Biol Rev. 1998 Jun;62(2):249-274. PMC98914, F7

The PKC pathway controls cell integrity. The PKC MAPK cascade is activated in response to heat and low osmotic stress and nutrient limitation. Hcs77 is a putative mechanosensor that is proposed to sense membrane stretch. Pkc1 is proposed to activate a branched pathway (one branch is the MAPK and the other is hypothetical). Rlm1 appears to be a target for Mpk1. Solid arrows indicate activation; the dashed arrow is speculative. See the text for details.
